Phenylsuccinate
KEGG compound C22494
Also called: Phenylsuccinic acid

Properties
Formula: C10H10O4
Exact mass: 194.0579
Mol weight: 194.18

Reactions
Phenylsuccinate + Succinyl-CoA <=> 2-Phenylsuccinyl-CoA + Succinate (R12981, EC 2.8.3.28)
Phenylsuccinate + Succinyl-CoA <=> 3-Phenylsuccinyl-CoA + Succinate (R12982, EC 2.8.3.28)

Cross-references
CAS: 635-51-8
PubChem: 497619853
